# Lgi4
Organism: Mus musculus
Protein name: Leucine-rich repeat LGI family member 4

Receptors in cell-cell communication lists:
- Adam22 (Disintegrin and metalloproteinase domain-containing protein 22): listed by ConnectomeDB2025, LIANA mouse consensus; PMID 18974846, 20220021
- Adam23 (Disintegrin and metalloproteinase domain-containing protein 23): listed by ConnectomeDB2025, LIANA mouse consensus; PMID 18974846, 20220021
- Adam11 (Disintegrin and metalloproteinase domain-containing protein 11): listed by ConnectomeDB2025; PMID 18974846, 20220021